Organism: Homo sapiens
Source: DIANA-TarBase

Experimentally supported targets (50):
ACTR2, ARFIP2, ATG5, BAD, C5orf63, CAPRIN1, CASP4, CCDC30, CCND3, CCNH, CITED2, CSNK1A1, DDIT4, DMAC1, DOT1L, FBXL17, FRS2, GFPT1, GLUL, GM2A, INHBA, KPNA5, LARP4, MIDEAS, NCDN,
NFAT5, NFE2L2, NFIC, NFYA, NIPBL, NRDC, NUFIP2, PBDC1, PBXIP1, PDS5B, PLEKHA3, PRKX, PSAP, RICTOR, SLC2A13, SPPL2A, SPTY2D1, TOB2, TSPYL2, TTC3, UBE2H, VASH2, VPS13C, VPS54, ZNF211

microRNA: hsa-miR-153-3p
